# Pregna-4,11-diene-3,20-dione
KEGG compound C14646
Also called: 11-Dehydroprogesterone

## Properties
Formula: C21H28O2
Exact mass: 312.2089
Mol weight: 312.44

## Cross-references
CAS: 2625-60-7
PubChem: 17395646
NIKKAJI: J83.642G
